Pathway figure: Biosynthesis of Largimycins in Streptomyces argillaceus Involves Transient Beta-Alkylation and Cryptic Halogenation Steps Unprecedented in the Leinamycin Family
Paper: Biosynthesis of Largimycins in Streptomyces argillaceus Involves Transient β-Alkylation and Cryptic Halogenation Steps Unprecedented in the Leinamycin Family. Adriana Becerril, et al. ACS Chem Biol. 2022 Aug 19;17(8):2320-2331. PMC9396626, F6

Caption: Proposed biosynthetic pathway for the formation of the olefinic β-exomethylene group during largimycins biosynthesis. Biosynthesis of the olefinic β-exomethylene group during largimycins biosynthesis in the wild type strain (b). Formation of compounds accumulated by S. argillaceus ΔlrgM2 (a) and by S. argillaceus ΔlrgF (c). DH, dehydratase; T, acetyl transferase.
